A KEGG ortholog group

## Functional classification
- KEGG Orthology (KO) > Brite Hierarchies > Protein families: metabolism > Polyketide biosynthesis proteins
- Polyketide biosynthesis proteins > Polyketide synthase (PKS) > Iterative type I PKS > Fungal nonreducing PKS (NR-PKS)

Name of this ortholog: orsellinic acid synthase
KEGG ortholog K15416
Symbol: ORSA

## References
- Sanchez JF et al. Molecular genetic analysis of the orsellinic acid/F9775 gene cluster of Aspergillus nidulans. Mol Biosyst 6:587-93 (2010) PMID:20174687
